Reactions recorded in HMDB (Homo sapiens)

1-[2,4-dihydroxy-5-(3-methylbut-2-en-1-yl)phenyl]-2-hydroxy-3-[4-hydroxy-3-(4-hydroxy-3-methylbut-2-en-1-yl)phenyl]propan-1-one = ({1-[2,4-dihydroxy-5-(3-methylbut-2-en-1-yl)phenyl]-3-[4-hydroxy-3-(4-hydroxy-3-methylbut-2-en-1-yl)phenyl]-1-oxopropan-2-yl}oxy)sulfonic acid
1-[2,4-dihydroxy-5-(4-hydroxy-3-methylbut-2-en-1-yl)phenyl]-2-hydroxy-3-[4-hydroxy-3-(3-methylbut-2-en-1-yl)phenyl]propan-1-one = 3,4,5-trihydroxy-6-(5-hydroxy-4-{2-hydroxy-3-[4-hydroxy-3-(3-methylbut-2-en-1-yl)phenyl]propanoyl}-2-(4-hydroxy-3-methylbut-2-en-1-yl)phenoxy)oxane-2-carboxylic acid
1-[2,4-dihydroxy-5-(4-hydroxy-3-methylbut-2-en-1-yl)phenyl]-2-hydroxy-3-[4-hydroxy-3-(3-methylbut-2-en-1-yl)phenyl]propan-1-one = 3,4,5-trihydroxy-6-(5-hydroxy-2-{2-hydroxy-3-[4-hydroxy-3-(3-methylbut-2-en-1-yl)phenyl]propanoyl}-4-(4-hydroxy-3-methylbut-2-en-1-yl)phenoxy)oxane-2-carboxylic acid
1-[2,4-dihydroxy-5-(4-hydroxy-3-methylbut-2-en-1-yl)phenyl]-2-hydroxy-3-[4-hydroxy-3-(3-methylbut-2-en-1-yl)phenyl]propan-1-one = 6-(4-{3-[2,4-dihydroxy-5-(4-hydroxy-3-methylbut-2-en-1-yl)phenyl]-2-hydroxy-3-oxopropyl}-2-(3-methylbut-2-en-1-yl)phenoxy)-3,4,5-trihydroxyoxane-2-carboxylic acid
1-[2,4-dihydroxy-5-(4-hydroxy-3-methylbut-2-en-1-yl)phenyl]-2-hydroxy-3-[4-hydroxy-3-(3-methylbut-2-en-1-yl)phenyl]propan-1-one = (4-{3-[2,4-dihydroxy-5-(4-hydroxy-3-methylbut-2-en-1-yl)phenyl]-2-hydroxy-3-oxopropyl}-2-(3-methylbut-2-en-1-yl)phenyl)oxidanesulfonic acid
1-[2,4-dihydroxy-5-(4-hydroxy-3-methylbut-2-en-1-yl)phenyl]-2-hydroxy-3-[4-hydroxy-3-(3-methylbut-2-en-1-yl)phenyl]propan-1-one = {[4-(2,4-dihydroxy-5-{2-hydroxy-3-[4-hydroxy-3-(3-methylbut-2-en-1-yl)phenyl]propanoyl}phenyl)-2-methylbut-2-en-1-yl]oxy}sulfonic acid
1-[2,4-dihydroxy-5-(4-hydroxy-3-methylbut-2-en-1-yl)phenyl]-2-hydroxy-3-[4-hydroxy-3-(3-methylbut-2-en-1-yl)phenyl]propan-1-one = ({1-[2,4-dihydroxy-5-(4-hydroxy-3-methylbut-2-en-1-yl)phenyl]-3-[4-hydroxy-3-(3-methylbut-2-en-1-yl)phenyl]-1-oxopropan-2-yl}oxy)sulfonic acid
1-{2,4-dihydroxy-5-[(2E)-4-hydroxy-3-methylbut-2-en-1-yl]phenyl}-2-hydroxy-3-[4-hydroxy-3-(3-methylbut-2-en-1-yl)phenyl]propan-1-one = 3,4,5-trihydroxy-6-(5-hydroxy-4-{2-hydroxy-3-[4-hydroxy-3-(3-methylbut-2-en-1-yl)phenyl]propanoyl}-2-[(2E)-4-hydroxy-3-methylbut-2-en-1-yl]phenoxy)oxane-2-carboxylic acid
1-{2,4-dihydroxy-5-[(2E)-4-hydroxy-3-methylbut-2-en-1-yl]phenyl}-2-hydroxy-3-[4-hydroxy-3-(3-methylbut-2-en-1-yl)phenyl]propan-1-one = 3,4,5-trihydroxy-6-(5-hydroxy-2-{2-hydroxy-3-[4-hydroxy-3-(3-methylbut-2-en-1-yl)phenyl]propanoyl}-4-[(2E)-4-hydroxy-3-methylbut-2-en-1-yl]phenoxy)oxane-2-carboxylic acid
1-{2,4-dihydroxy-5-[(2E)-4-hydroxy-3-methylbut-2-en-1-yl]phenyl}-2-hydroxy-3-[4-hydroxy-3-(3-methylbut-2-en-1-yl)phenyl]propan-1-one = 6-[4-(3-{2,4-dihydroxy-5-[(2E)-4-hydroxy-3-methylbut-2-en-1-yl]phenyl}-2-hydroxy-3-oxopropyl)-2-(3-methylbut-2-en-1-yl)phenoxy]-3,4,5-trihydroxyoxane-2-carboxylic acid
1-{2,4-dihydroxy-5-[(2E)-4-hydroxy-3-methylbut-2-en-1-yl]phenyl}-2-hydroxy-3-[4-hydroxy-3-(3-methylbut-2-en-1-yl)phenyl]propan-1-one = [4-(3-{2,4-dihydroxy-5-[(2E)-4-hydroxy-3-methylbut-2-en-1-yl]phenyl}-2-hydroxy-3-oxopropyl)-2-(3-methylbut-2-en-1-yl)phenyl]oxidanesulfonic acid
1-{2,4-dihydroxy-5-[(2E)-4-hydroxy-3-methylbut-2-en-1-yl]phenyl}-2-hydroxy-3-[4-hydroxy-3-(3-methylbut-2-en-1-yl)phenyl]propan-1-one = {[(2E)-4-(2,4-dihydroxy-5-{2-hydroxy-3-[4-hydroxy-3-(3-methylbut-2-en-1-yl)phenyl]propanoyl}phenyl)-2-methylbut-2-en-1-yl]oxy}sulfonic acid
1-{2,4-dihydroxy-5-[(2E)-4-hydroxy-3-methylbut-2-en-1-yl]phenyl}-2-hydroxy-3-[4-hydroxy-3-(3-methylbut-2-en-1-yl)phenyl]propan-1-one = [(1-{2,4-dihydroxy-5-[(2E)-4-hydroxy-3-methylbut-2-en-1-yl]phenyl}-3-[4-hydroxy-3-(3-methylbut-2-en-1-yl)phenyl]-1-oxopropan-2-yl)oxy]sulfonic acid
1-[2,4-dihydroxy-5-(3-methylbut-2-en-1-yl)phenyl]-2,3-dihydroxy-3-[4-hydroxy-3-(3-methylbut-2-en-1-yl)phenyl]propan-1-one = 6-(4-{2,3-dihydroxy-3-[4-hydroxy-3-(3-methylbut-2-en-1-yl)phenyl]propanoyl}-5-hydroxy-2-(3-methylbut-2-en-1-yl)phenoxy)-3,4,5-trihydroxyoxane-2-carboxylic acid
1-[2,4-dihydroxy-5-(3-methylbut-2-en-1-yl)phenyl]-2,3-dihydroxy-3-[4-hydroxy-3-(3-methylbut-2-en-1-yl)phenyl]propan-1-one = 6-(2-{2,3-dihydroxy-3-[4-hydroxy-3-(3-methylbut-2-en-1-yl)phenyl]propanoyl}-5-hydroxy-4-(3-methylbut-2-en-1-yl)phenoxy)-3,4,5-trihydroxyoxane-2-carboxylic acid
1-[2,4-dihydroxy-5-(3-methylbut-2-en-1-yl)phenyl]-2,3-dihydroxy-3-[4-hydroxy-3-(3-methylbut-2-en-1-yl)phenyl]propan-1-one = 6-(4-{3-[2,4-dihydroxy-5-(3-methylbut-2-en-1-yl)phenyl]-1,2-dihydroxy-3-oxopropyl}-2-(3-methylbut-2-en-1-yl)phenoxy)-3,4,5-trihydroxyoxane-2-carboxylic acid
1-[2,4-dihydroxy-5-(3-methylbut-2-en-1-yl)phenyl]-2,3-dihydroxy-3-[4-hydroxy-3-(3-methylbut-2-en-1-yl)phenyl]propan-1-one = (4-{3-[2,4-dihydroxy-5-(3-methylbut-2-en-1-yl)phenyl]-1,2-dihydroxy-3-oxopropyl}-2-(3-methylbut-2-en-1-yl)phenyl)oxidanesulfonic acid
1-[2,4-dihydroxy-5-(3-methylbut-2-en-1-yl)phenyl]-2,3-dihydroxy-3-[4-hydroxy-3-(3-methylbut-2-en-1-yl)phenyl]propan-1-one = {3-[2,4-dihydroxy-5-(3-methylbut-2-en-1-yl)phenyl]-2-hydroxy-1-[4-hydroxy-3-(3-methylbut-2-en-1-yl)phenyl]-3-oxopropoxy}sulfonic acid
1-[2,4-dihydroxy-5-(3-methylbut-2-en-1-yl)phenyl]-2,3-dihydroxy-3-[4-hydroxy-3-(3-methylbut-2-en-1-yl)phenyl]propan-1-one = ({1-[2,4-dihydroxy-5-(3-methylbut-2-en-1-yl)phenyl]-3-hydroxy-3-[4-hydroxy-3-(3-methylbut-2-en-1-yl)phenyl]-1-oxopropan-2-yl}oxy)sulfonic acid
1-[2,4-dihydroxy-5-(3-methylbut-2-en-1-yl)phenyl]-3-{3-[(3,3-dimethyloxiran-2-yl)methyl]-4-hydroxyphenyl}-2-hydroxypropan-1-one = 6-[4-(3-{3-[(3,3-dimethyloxiran-2-yl)methyl]-4-hydroxyphenyl}-2-hydroxypropanoyl)-5-hydroxy-2-(3-methylbut-2-en-1-yl)phenoxy]-3,4,5-trihydroxyoxane-2-carboxylic acid
1-[2,4-dihydroxy-5-(3-methylbut-2-en-1-yl)phenyl]-3-{3-[(3,3-dimethyloxiran-2-yl)methyl]-4-hydroxyphenyl}-2-hydroxypropan-1-one = 6-[2-(3-{3-[(3,3-dimethyloxiran-2-yl)methyl]-4-hydroxyphenyl}-2-hydroxypropanoyl)-5-hydroxy-4-(3-methylbut-2-en-1-yl)phenoxy]-3,4,5-trihydroxyoxane-2-carboxylic acid
1-[2,4-dihydroxy-5-(3-methylbut-2-en-1-yl)phenyl]-3-{3-[(3,3-dimethyloxiran-2-yl)methyl]-4-hydroxyphenyl}-2-hydroxypropan-1-one = 6-(4-{3-[2,4-dihydroxy-5-(3-methylbut-2-en-1-yl)phenyl]-2-hydroxy-3-oxopropyl}-2-[(3,3-dimethyloxiran-2-yl)methyl]phenoxy)-3,4,5-trihydroxyoxane-2-carboxylic acid
1-[2,4-dihydroxy-5-(3-methylbut-2-en-1-yl)phenyl]-3-{3-[(3,3-dimethyloxiran-2-yl)methyl]-4-hydroxyphenyl}-2-hydroxypropan-1-one = (4-{3-[2,4-dihydroxy-5-(3-methylbut-2-en-1-yl)phenyl]-2-hydroxy-3-oxopropyl}-2-[(3,3-dimethyloxiran-2-yl)methyl]phenyl)oxidanesulfonic acid
1-[2,4-dihydroxy-5-(3-methylbut-2-en-1-yl)phenyl]-3-{3-[(3,3-dimethyloxiran-2-yl)methyl]-4-hydroxyphenyl}-2-hydroxypropan-1-one = ({1-[2,4-dihydroxy-5-(3-methylbut-2-en-1-yl)phenyl]-3-{3-[(3,3-dimethyloxiran-2-yl)methyl]-4-hydroxyphenyl}-1-oxopropan-2-yl}oxy)sulfonic acid
1-{5-[(3,3-dimethyloxiran-2-yl)methyl]-2,4-dihydroxyphenyl}-2-hydroxy-3-[4-hydroxy-3-(3-methylbut-2-en-1-yl)phenyl]propan-1-one = 6-{2-[(3,3-dimethyloxiran-2-yl)methyl]-5-hydroxy-4-{2-hydroxy-3-[4-hydroxy-3-(3-methylbut-2-en-1-yl)phenyl]propanoyl}phenoxy}-3,4,5-trihydroxyoxane-2-carboxylic acid
1-{5-[(3,3-dimethyloxiran-2-yl)methyl]-2,4-dihydroxyphenyl}-2-hydroxy-3-[4-hydroxy-3-(3-methylbut-2-en-1-yl)phenyl]propan-1-one = 6-{4-[(3,3-dimethyloxiran-2-yl)methyl]-5-hydroxy-2-{2-hydroxy-3-[4-hydroxy-3-(3-methylbut-2-en-1-yl)phenyl]propanoyl}phenoxy}-3,4,5-trihydroxyoxane-2-carboxylic acid
1-{5-[(3,3-dimethyloxiran-2-yl)methyl]-2,4-dihydroxyphenyl}-2-hydroxy-3-[4-hydroxy-3-(3-methylbut-2-en-1-yl)phenyl]propan-1-one = 6-[4-(3-{5-[(3,3-dimethyloxiran-2-yl)methyl]-2,4-dihydroxyphenyl}-2-hydroxy-3-oxopropyl)-2-(3-methylbut-2-en-1-yl)phenoxy]-3,4,5-trihydroxyoxane-2-carboxylic acid
1-{5-[(3,3-dimethyloxiran-2-yl)methyl]-2,4-dihydroxyphenyl}-2-hydroxy-3-[4-hydroxy-3-(3-methylbut-2-en-1-yl)phenyl]propan-1-one = [4-(3-{5-[(3,3-dimethyloxiran-2-yl)methyl]-2,4-dihydroxyphenyl}-2-hydroxy-3-oxopropyl)-2-(3-methylbut-2-en-1-yl)phenyl]oxidanesulfonic acid
1-{5-[(3,3-dimethyloxiran-2-yl)methyl]-2,4-dihydroxyphenyl}-2-hydroxy-3-[4-hydroxy-3-(3-methylbut-2-en-1-yl)phenyl]propan-1-one = [(1-{5-[(3,3-dimethyloxiran-2-yl)methyl]-2,4-dihydroxyphenyl}-3-[4-hydroxy-3-(3-methylbut-2-en-1-yl)phenyl]-1-oxopropan-2-yl)oxy]sulfonic acid
1-[2,4-dihydroxy-5-(3-methylbut-2-en-1-yl)phenyl]-3-[3,4-dihydroxy-5-(3-methylbut-2-en-1-yl)phenyl]-2-hydroxypropan-1-one = 6-(5-{3-[2,4-dihydroxy-5-(3-methylbut-2-en-1-yl)phenyl]-2-hydroxy-3-oxopropyl}-2-hydroxy-3-(3-methylbut-2-en-1-yl)phenoxy)-3,4,5-trihydroxyoxane-2-carboxylic acid
1-[2,4-dihydroxy-5-(3-methylbut-2-en-1-yl)phenyl]-3-[3,4-dihydroxy-5-(3-methylbut-2-en-1-yl)phenyl]-2-hydroxypropan-1-one = 6-(4-{3-[3,4-dihydroxy-5-(3-methylbut-2-en-1-yl)phenyl]-2-hydroxypropanoyl}-5-hydroxy-2-(3-methylbut-2-en-1-yl)phenoxy)-3,4,5-trihydroxyoxane-2-carboxylic acid
1-[2,4-dihydroxy-5-(3-methylbut-2-en-1-yl)phenyl]-3-[3,4-dihydroxy-5-(3-methylbut-2-en-1-yl)phenyl]-2-hydroxypropan-1-one = 6-(2-{3-[3,4-dihydroxy-5-(3-methylbut-2-en-1-yl)phenyl]-2-hydroxypropanoyl}-5-hydroxy-4-(3-methylbut-2-en-1-yl)phenoxy)-3,4,5-trihydroxyoxane-2-carboxylic acid
1-[2,4-dihydroxy-5-(3-methylbut-2-en-1-yl)phenyl]-3-[3,4-dihydroxy-5-(3-methylbut-2-en-1-yl)phenyl]-2-hydroxypropan-1-one = 6-(4-{3-[2,4-dihydroxy-5-(3-methylbut-2-en-1-yl)phenyl]-2-hydroxy-3-oxopropyl}-2-hydroxy-6-(3-methylbut-2-en-1-yl)phenoxy)-3,4,5-trihydroxyoxane-2-carboxylic acid
1-[2,4-dihydroxy-5-(3-methylbut-2-en-1-yl)phenyl]-3-[3,4-dihydroxy-5-(3-methylbut-2-en-1-yl)phenyl]-2-hydroxypropan-1-one = (4-{3-[2,4-dihydroxy-5-(3-methylbut-2-en-1-yl)phenyl]-2-hydroxy-3-oxopropyl}-2-hydroxy-6-(3-methylbut-2-en-1-yl)phenyl)oxidanesulfonic acid
1-[2,4-dihydroxy-5-(3-methylbut-2-en-1-yl)phenyl]-3-[3,4-dihydroxy-5-(3-methylbut-2-en-1-yl)phenyl]-2-hydroxypropan-1-one = ({1-[2,4-dihydroxy-5-(3-methylbut-2-en-1-yl)phenyl]-3-[3,4-dihydroxy-5-(3-methylbut-2-en-1-yl)phenyl]-1-oxopropan-2-yl}oxy)sulfonic acid
1-[2,4-dihydroxy-5-(3-methylbut-2-en-1-yl)phenyl]-3-[3,4-dihydroxy-5-(3-methylbut-2-en-1-yl)phenyl]-2-hydroxypropan-1-one = 1-[2,4-dihydroxy-5-(3-methylbut-2-en-1-yl)phenyl]-2-hydroxy-3-[4-hydroxy-3-methoxy-5-(3-methylbut-2-en-1-yl)phenyl]propan-1-one
3-{3-[(3,3-dimethyloxiran-2-yl)methyl]-4-hydroxyphenyl}-2-hydroxypropanoic acid = 2-amino-4-{[2-({4-[5-(2-carboxy-2-hydroxyethyl)-2-hydroxyphenyl]-3-hydroxy-2-methylbutan-2-yl}sulfanyl)-1-[(carboxymethyl)-C-hydroxycarbonimidoyl]ethyl]-C-hydroxycarbonimidoyl}butanoic acid
6,7,8,11,12,13,21,22,23-nonahydroxy-2,17,20-trioxatetracyclo[17.3.1.0⁴,⁹.0¹⁰,¹⁵]tricosa-4,6,8,10,12,14-hexaene-3,16-dione = 3,4,5-trihydroxy-6-({7,8,11,12,13,21,22,23-octahydroxy-3,16-dioxo-2,17,20-trioxatetracyclo[17.3.1.0⁴,⁹.0¹⁰,¹⁵]tricosa-4,6,8,10,12,14-hexaen-6-yl}oxy)oxane-2-carboxylic acid
6,7,8,11,12,13,21,22,23-nonahydroxy-2,17,20-trioxatetracyclo[17.3.1.0⁴,⁹.0¹⁰,¹⁵]tricosa-4,6,8,10,12,14-hexaene-3,16-dione = 3,4,5-trihydroxy-6-({6,8,11,12,13,21,22,23-octahydroxy-3,16-dioxo-2,17,20-trioxatetracyclo[17.3.1.0⁴,⁹.0¹⁰,¹⁵]tricosa-4,6,8,10,12,14-hexaen-7-yl}oxy)oxane-2-carboxylic acid
6,7,8,11,12,13,21,22,23-nonahydroxy-2,17,20-trioxatetracyclo[17.3.1.0⁴,⁹.0¹⁰,¹⁵]tricosa-4,6,8,10,12,14-hexaene-3,16-dione = 3,4,5-trihydroxy-6-({6,7,11,12,13,21,22,23-octahydroxy-3,16-dioxo-2,17,20-trioxatetracyclo[17.3.1.0⁴,⁹.0¹⁰,¹⁵]tricosa-4,6,8,10,12,14-hexaen-8-yl}oxy)oxane-2-carboxylic acid
6,7,8,11,12,13,21,22,23-nonahydroxy-2,17,20-trioxatetracyclo[17.3.1.0⁴,⁹.0¹⁰,¹⁵]tricosa-4,6,8,10,12,14-hexaene-3,16-dione = 3,4,5-trihydroxy-6-({6,7,8,12,13,21,22,23-octahydroxy-3,16-dioxo-2,17,20-trioxatetracyclo[17.3.1.0⁴,⁹.0¹⁰,¹⁵]tricosa-4,6,8,10,12,14-hexaen-11-yl}oxy)oxane-2-carboxylic acid
6,7,8,11,12,13,21,22,23-nonahydroxy-2,17,20-trioxatetracyclo[17.3.1.0⁴,⁹.0¹⁰,¹⁵]tricosa-4,6,8,10,12,14-hexaene-3,16-dione = 3,4,5-trihydroxy-6-({6,7,8,11,13,21,22,23-octahydroxy-3,16-dioxo-2,17,20-trioxatetracyclo[17.3.1.0⁴,⁹.0¹⁰,¹⁵]tricosa-4,6,8,10,12,14-hexaen-12-yl}oxy)oxane-2-carboxylic acid
6,7,8,11,12,13,21,22,23-nonahydroxy-2,17,20-trioxatetracyclo[17.3.1.0⁴,⁹.0¹⁰,¹⁵]tricosa-4,6,8,10,12,14-hexaene-3,16-dione = 3,4,5-trihydroxy-6-({6,7,8,11,12,21,22,23-octahydroxy-3,16-dioxo-2,17,20-trioxatetracyclo[17.3.1.0⁴,⁹.0¹⁰,¹⁵]tricosa-4,6,8,10,12,14-hexaen-13-yl}oxy)oxane-2-carboxylic acid
6,7,8,11,12,13,21,22,23-nonahydroxy-2,17,20-trioxatetracyclo[17.3.1.0⁴,⁹.0¹⁰,¹⁵]tricosa-4,6,8,10,12,14-hexaene-3,16-dione = {6,7,8,11,12,13,21,23-octahydroxy-3,16-dioxo-2,17,20-trioxatetracyclo[17.3.1.0⁴,⁹.0¹⁰,¹⁵]tricosa-4,6,8,10,12,14-hexaen-22-yl}oxidanesulfonic acid
6,7,8,11,12,13,21,22,23-nonahydroxy-2,17,20-trioxatetracyclo[17.3.1.0⁴,⁹.0¹⁰,¹⁵]tricosa-4,6,8,10,12,14-hexaene-3,16-dione = {6,7,8,11,12,13,21,22-octahydroxy-3,16-dioxo-2,17,20-trioxatetracyclo[17.3.1.0⁴,⁹.0¹⁰,¹⁵]tricosa-4,6,8,10,12,14-hexaen-23-yl}oxidanesulfonic acid
4,8,14-trihydroxy-17-methoxy-2-oxatricyclo[13.2.2.1³,⁷]icosa-1(17),3,5,7(20),15,18-hexaen-10-one = 6-({8,14-dihydroxy-17-methoxy-10-oxo-2-oxatricyclo[13.2.2.1³,⁷]icosa-1(17),3,5,7(20),15,18-hexaen-4-yl}oxy)-3,4,5-trihydroxyoxane-2-carboxylic acid
4,8,11-trihydroxy-17-methoxy-2-oxatricyclo[13.2.2.1³,⁷]icosa-1(17),3,5,7(20),15,18-hexaen-10-one = 6-({8,11-dihydroxy-17-methoxy-10-oxo-2-oxatricyclo[13.2.2.1³,⁷]icosa-1(17),3,5,7(20),15,18-hexaen-4-yl}oxy)-3,4,5-trihydroxyoxane-2-carboxylic acid
4,8,9-trihydroxy-17-methoxy-2-oxatricyclo[13.2.2.1³,⁷]icosa-1(17),3,5,7(20),15,18-hexaen-10-one = 6-({8,9-dihydroxy-17-methoxy-10-oxo-2-oxatricyclo[13.2.2.1³,⁷]icosa-1(17),3,5,7(20),15,18-hexaen-4-yl}oxy)-3,4,5-trihydroxyoxane-2-carboxylic acid
3,7,8,15-tetrahydroxy-16,17-dimethoxytricyclo[12.3.1.1²,⁶]nonadeca-1(17),2,4,6(19),14(18),15-hexaen-9-one = 3,4,5-trihydroxy-6-({7,8,15-trihydroxy-16,17-dimethoxy-9-oxotricyclo[12.3.1.1²,⁶]nonadeca-1(17),2,4,6(19),14(18),15-hexaen-3-yl}oxy)oxane-2-carboxylic acid
3,7,8,15-tetrahydroxy-16,17-dimethoxytricyclo[12.3.1.1²,⁶]nonadeca-1(17),2,4,6(19),14(18),15-hexaen-9-one = 3,4,5-trihydroxy-6-({12,13,17-trihydroxy-3,4-dimethoxy-11-oxotricyclo[12.3.1.1²,⁶]nonadeca-1(17),2,4,6(19),14(18),15-hexaen-5-yl}oxy)oxane-2-carboxylic acid
3,7,8,15-tetrahydroxy-16,17-dimethoxytricyclo[12.3.1.1²,⁶]nonadeca-1(17),2,4,6(19),14(18),15-hexaen-9-one = {3,8,15-trihydroxy-16,17-dimethoxy-9-oxotricyclo[12.3.1.1²,⁶]nonadeca-1(17),2,4,6(19),14(18),15-hexaen-7-yl}oxidanesulfonic acid
3,7,8,15-tetrahydroxy-16,17-dimethoxytricyclo[12.3.1.1²,⁶]nonadeca-1(17),2,4,6(19),14(18),15-hexaen-9-one = {3,7,15-trihydroxy-16,17-dimethoxy-9-oxotricyclo[12.3.1.1²,⁶]nonadeca-1(17),2,4,6(19),14(18),15-hexaen-8-yl}oxidanesulfonic acid
3,8,13,15-tetrahydroxy-16,17-dimethoxytricyclo[12.3.1.1²,⁶]nonadeca-1(18),2,4,6(19),14,16-hexaen-9-one = 3,4,5-trihydroxy-6-({8,13,15-trihydroxy-16,17-dimethoxy-9-oxotricyclo[12.3.1.1²,⁶]nonadeca-1(18),2,4,6(19),14,16-hexaen-3-yl}oxy)oxane-2-carboxylic acid
3,8,13,15-tetrahydroxy-16,17-dimethoxytricyclo[12.3.1.1²,⁶]nonadeca-1(18),2,4,6(19),14,16-hexaen-9-one = 3,4,5-trihydroxy-6-({7,12,17-trihydroxy-3,4-dimethoxy-11-oxotricyclo[12.3.1.1²,⁶]nonadeca-1(17),2(19),3,5,14(18),15-hexaen-5-yl}oxy)oxane-2-carboxylic acid
[3-(3,4-dihydroxyphenyl)-1-hydroxyprop-2-en-1-ylidene][(6-{[2-(3,4-dihydroxyphenyl)-7-hydroxy-5-oxo-5H-chromen-3-yl]oxy}-3,4-dihydroxy-5-{[3,4,5-trihydroxy-6-(hydroxymethyl)oxan-2-yl]oxy}oxan-2-yl)methyl]oxidanium = 3-{[4,5-dihydroxy-6-(hydroxymethyl)-3-{[3,4,5-trihydroxy-6-(hydroxymethyl)oxan-2-yl]oxy}oxan-2-yl]oxy}-2-(3,4-dihydroxyphenyl)-5,7-dihydroxy-1λ⁴-chromen-1-ylium
Cyanidin 3-O-[b-D-Glucopyranosyl-(1->2)-[3,4-dihydroxy-E-cinnamoyl-(->6)]-b-D-glucopyranoside] 5-glucoside = 3-{[4,5-dihydroxy-6-(hydroxymethyl)-3-{[3,4,5-trihydroxy-6-(hydroxymethyl)oxan-2-yl]oxy}oxan-2-yl]oxy}-2-(3,4-dihydroxyphenyl)-7-hydroxy-5-{[3,4,5-trihydroxy-6-(hydroxymethyl)oxan-2-yl]oxy}-1λ⁴-chromen-1-ylium
[3-(3,4-dihydroxyphenyl)-1-hydroxyprop-2-en-1-ylidene][(6-{[2-(3,4-dihydroxyphenyl)-7-hydroxy-5-oxo-5H-chromen-3-yl]oxy}-3,4,5-trihydroxyoxan-2-yl)methyl]oxidanium = ({6-[(2-{4-[(6-carboxy-3,4,5-trihydroxyoxan-2-yl)oxy]-3-hydroxyphenyl}-7-hydroxy-5-oxo-5H-chromen-3-yl)oxy]-3,4,5-trihydroxyoxan-2-yl}methyl)[3-(3,4-dihydroxyphenyl)-1-hydroxyprop-2-en-1-ylidene]oxidanium
[3-(3,4-dihydroxyphenyl)-1-hydroxyprop-2-en-1-ylidene][(6-{[2-(3,4-dihydroxyphenyl)-7-hydroxy-5-oxo-5H-chromen-3-yl]oxy}-3,4,5-trihydroxyoxan-2-yl)methyl]oxidanium = ({6-[(2-{3-[(6-carboxy-3,4,5-trihydroxyoxan-2-yl)oxy]-4-hydroxyphenyl}-7-hydroxy-5-oxo-5H-chromen-3-yl)oxy]-3,4,5-trihydroxyoxan-2-yl}methyl)[3-(3,4-dihydroxyphenyl)-1-hydroxyprop-2-en-1-ylidene]oxidanium
[3-(3,4-dihydroxyphenyl)-1-hydroxyprop-2-en-1-ylidene][(6-{[2-(3,4-dihydroxyphenyl)-7-hydroxy-5-oxo-5H-chromen-3-yl]oxy}-3,4,5-trihydroxyoxan-2-yl)methyl]oxidanium = 5-[(6-carboxy-3,4,5-trihydroxyoxan-2-yl)oxy]-2-(3,4-dihydroxyphenyl)-3-{[6-({[3-(3,4-dihydroxyphenyl)prop-2-enoyl]oxy}methyl)-3,4,5-trihydroxyoxan-2-yl]oxy}-7-hydroxy-1λ⁴-chromen-1-ylium
[3-(3,4-dihydroxyphenyl)-1-hydroxyprop-2-en-1-ylidene][(6-{[2-(3,4-dihydroxyphenyl)-7-hydroxy-5-oxo-5H-chromen-3-yl]oxy}-3,4,5-trihydroxyoxan-2-yl)methyl]oxidanium = {[6-({7-[(6-carboxy-3,4,5-trihydroxyoxan-2-yl)oxy]-2-(3,4-dihydroxyphenyl)-5-oxo-5H-chromen-3-yl}oxy)-3,4,5-trihydroxyoxan-2-yl]methyl}[3-(3,4-dihydroxyphenyl)-1-hydroxyprop-2-en-1-ylidene]oxidanium